ST8SIA3 (Homo sapiens): relations recorded in Comparative Toxicogenomics Database
Pathway Commons computed the links between genes from records about chemicals. Many just mean that two genes share a chemical or a treatment in the cited papers.

ST8SIA3 has its expression controlled by NOG [PMID 27188386]; PPARA [PMID 19710929].
ST8SIA3 is affected by CGP 52608 [PMID 28238834]; aflatoxin B1 [PMID 27153756]; all-trans-retinoic acid [PMID 17069899]; anthra[1,9-cd]pyrazol-6(2H)-one [PMID 17069899]; arsenite(3-) [PMID 23974009]; benzo[a]pyrene [PMID 27901495]; dorsomorphin [PMID 27188386]; panobinostat [PMID 26733615]; paracetamol [PMID 26690555]; pirinixic acid [PMID 19710929]; rotenone [PMID 29955902]; titanium dioxide [PMID 34973136]; trichostatin A [PMID 24935251]; valproic acid [PMID 23179753, 24383497, 24935251, 25979313, 26272509, 27188386 and 1 more].
ST8SIA3 is in a complex with RORA.